Organism: Leptospira biflexa serovar Patoc (strain Patoc 1 / ATCC 23582 / Paris)

Member: 3-deoxy-manno-octulosonate cytidylyltransferase, gene kdsB (LEPBI_I0199), UniProt B0SK97, EC 2.7.7.38
  3-deoxy-alpha-D-manno-oct-2-ulosonate + CTP = CMP-3-deoxy-beta-D-manno-octulosonate + diphosphate [RHEA:23448]
  Location: Cytoplasm
  Evidence for the pathway: by sequence model

Pathway: lipopolysaccharide biosynthesis (bacterial outer membrane biogenesis) in Leptospira biflexa serovar Patoc (strain Patoc 1 / ATCC 23582 / Paris).
